Compound: Branched chain fatty acid
KEGG compound C05996

Reactions
  2-Methylpropanoyl-CoA <=> Branched chain fatty acid (R02663)
  (S)-2-Methylbutanoyl-CoA <=> Branched chain fatty acid (R03175)
  3-Methylbutanoyl-CoA <=> Branched chain fatty acid (R04098)

Pathways
  Valine, leucine and isoleucine degradation (map00280)
  Protein digestion and absorption (map04974)

Comment
  Generic compound in reaction hierarchy

Cross-references
  PubChem: 8270
